Reaction: 3-oxo-(9Z,12Z)-octadecadienoyl-CoA + CoA = (7Z,10Z)-hexadecadienoyl-CoA + acetyl-CoA
Not balanced or not checked.
Compounds:
- 3-oxo-(9Z,12Z)-octadecadienoyl-CoA (MNXM1091899; biggM:3ood912coa)
- CoA (MNXM727276; chebi:57287), C21H32N7O16P3S, charge -4, SMILES CC(C)(COP(=O)([O-])OP(=O)([O-])OC[C@H]1O[C@@H](N2C=NC3=C2N=CN=C3N)[C@H](O)[C@@H]1OP(=O)([O-])[O-])[C@@H](O)C(=O)NCCC(=O)NCCS
- (7Z,10Z)-hexadecadienoyl-CoA (MNXM1093125; biggM:hd710coa)
- acetyl-CoA (MNXM1104266; chebi:57288), C23H34N7O17P3S, charge -4, SMILES CC(=O)SCCNC(=O)CCNC(=O)[C@H](O)C(C)(C)COP(=O)([O-])OP(=O)([O-])OC[C@H]1O[C@@H](N2C=NC3=C2N=CN=C3N)[C@H](O)[C@@H]1OP(=O)([O-])[O-]

The same reaction in each source database:
- BiGG: Acetyl-CoA + (7Z,10Z)-hexadecadienoyl-CoA = Coenzyme A + 3-oxo-(9Z,12Z)-octadecadienoyl-CoA

Names: Beta-ketoacyl CoA thiolase (18:2 3-oxo-(9Z,12Z))

Source identifiers: BiGG KAT182_3OXO9Z12Z_m
MetaNetX MNXR159050
